Organism: Aspergillus ustus 3.3904
Core enzymes: NRPS

Genes, in cluster order
- opaF (HK57_00060; KIA75453.1; 420 aa, +): methyltransferase OpaF
- opaE (HK57_00061; KIA75454.1; 274 aa, +): epimerase OpaE
- opaD (HK57_00062; KIA75455.1; 587 aa, +): major facilitator superfamily transporter OpaD
- opaC (HK57_00063; KIA75456.1; 462 aa, -): FAD-dependent monooxygenase OpaC
- opaB (HK57_00064; KIA75457.1; 512 aa, -): cytochrome P450 monooxygenase OpaB
- opaA (HK57_00065; KIA75458.1; 3901 aa, +): nonribosomal peptide synthetase OpaA

References: PMID 33004788, doi:10.1038/s41467-020-18713-0

The cluster makes oxepinamide F (FunBGCs FBGC00344).